Organism: Clostridium perfringens (strain SM101 / Type A)

Member: 1,4-alpha-glucan branching enzyme GlgB 1, gene glgB1 (CPR_0081), UniProt Q0SWZ1, EC 2.4.1.18
  Transfers a segment of a (1->4)-alpha-D-glucan chain to a primary hydroxy group in a similar glucan chain.
  Evidence for the pathway: by sequence model
Member: 1,4-alpha-glucan branching enzyme GlgB 2, gene glgB2 (CPR_1559), UniProt Q0SSN2, EC 2.4.1.18
  Transfers a segment of a (1->4)-alpha-D-glucan chain to a primary hydroxy group in a similar glucan chain.
  Function: Catalyzes the formation of the alpha-1,6-glucosidic linkages in glycogen by scission of a 1,4-alpha-linked oligosaccharide from growing alpha-1,4-glucan chains and the subsequent attachment of the oligosaccharide to the alpha-1,6 position.
  Evidence for the pathway: by sequence model
Member: Glucose-1-phosphate adenylyltransferase, gene glgC (CPR_0086), UniProt Q0SWS5, EC 2.7.7.27
  alpha-D-glucose 1-phosphate + ATP + H(+) = ADP-alpha-D-glucose + diphosphate [RHEA:12120]
  Evidence for the pathway: by sequence model

Pathway: glycogen biosynthesis (glycan biosynthesis) in Clostridium perfringens (strain SM101 / Type A).
